Caption: Rod Signaling in the Mammalian Retina Travels via Three Routes(Ai) The primary rod pathway (rod → ON bipolar cell→ AII amacrine cell). Rods release glutamate onto rod ON bipolar cells, which provide an excitatory input to AII amacrine cells, which are electrically coupled to cone ON bipolar cells and inhibit cone OFF bipolar cells. Signaling in this pathway completely depends on the mGluR6 signaling cascade (B). This pathway is affected in cCNSB.(Aii) The secondary rod pathway (rod → cone → bipolar cell). The electrical coupling between rods and cones allows the flow of rod signals into the cones and glutamate release into the cone ON and OFF bipolar cells.(Aiii) The tertiary rod pathway (rod →OFF bipolar cell). A direct glutamatergic input from rods to cone OFF bipolar cell. Note that the latter two pathways are in principle independent of the rod ON bipolar cell signaling pathway (Ai). Red arrows indicate sign-inverting synapses, and green arrows indicate sign-preserving synapses. Abbreviations are as follows: BC, bipolar cell; AC, amacrine cell; GC, ganglion cell.(B) Schematic representation of signaling between photoreceptors and bipolar cells (marked by dashed red circle in panel Ai) and the mGluR6 signaling cascade. Glutamate release from rods depends on the intracellular Ca2+ concentration, which is regulated by an L-type voltage-gated Ca2+ channel (CACNA1F) in the rod synaptic terminal. Glutamate binds to metabotropic glutamate receptors mGluR6 (GRM6) and activates an intracellular cascade involving GαO and Gβ5, leading to the closure of the TRPM1 channel. NYX also plays a role, but its function is currently unknown. GRM6, NYX, and TRPM1 have now been implicated in human cCSNB. It is less likely that human patients with mutations in either GαO or Gβ5 will be found, given that the GαO mutation is lethal in mice and Gβ5 has a primary photoreceptor-degeneration phenotype.
Paper: Mutations in TRPM1 Are a Common Cause of Complete Congenital Stationary Night Blindness. Maria M. van Genderen, et al. Am J Hum Genet. 2009 Nov 13;85(5):730-736. PMC2775826, F4
Pathway figure: Rod Signaling in the Mammalian Retina Travels via Three Routes(Ai) The primary rod pathway (rod → ON bipolar cell→ AII amacrine cell)
